A biochemical reaction

Equation:
(R)-Methylmalonyl-CoA <=> Succinyl-CoA

Compounds:
- Succinyl-CoA (C00091, C25H40N7O19P3S)
- (R)-Methylmalonyl-CoA (C01213, C25H40N7O19P3S)

Substrate-product pairs:
- Succinyl-CoA / (R)-Methylmalonyl-CoA (RC00395)

Pathways:
- Valine, leucine and isoleucine degradation (map00280)
- Glyoxylate and dicarboxylate metabolism (map00630)
- Propanoate metabolism (map00640)
- Other carbon fixation pathways (map00720)
- Metabolic pathways (map01100)
- Microbial metabolism in diverse environments (map01120)
- Carbon metabolism (map01200)

Modules:
- Ethylmalonyl pathway (M00373)
- Hydroxypropionate-hydroxybutylate cycle (M00375)
- 3-Hydroxypropionate bi-cycle (M00376)
- Propanoyl-CoA metabolism, propanoyl-CoA => succinyl-CoA (M00741)

The reaction described above: (R)-methylmalonyl-CoA CoA-carbonylmutase
KEGG reaction R00833

Enzymes:
- methylmalonyl-CoA mutase (EC 5.4.99.2)

Orthologs:
- methylmalonyl-CoA mutase (MUT, K01847): human MMUT; E. coli scpA
- methylmalonyl-CoA mutase, N-terminal domain (mcmA1, K01848)
- methylmalonyl-CoA mutase, C-terminal domain (mcmA2, K01849)

Cross-references:
- RHEA: 22891
